IL-4 signaling pathway(JAK1 JAK3 STAT6) ( IL-4 signaling(JAK1 JAK3 STAT6) )
Source: INOH, through Pathway Commons. Organism: Homo sapiens.
The pairs below are inferred automatically from reactions and complexes. Any citations are for those, not for the pair itself. Where INOH names a whole class, such as kinases, every member is listed, tested or not.

Binary relations derived from the pathway's reactions:
JAK1 changes the state of STAT6 [PMID 7544011, 7574495, 7760829, 8085155, 8602264, 8609418 and 16 more].
JAK3 changes the state of IL4R [PMID 8124718, 8624803, 11714803, 12791978, 15464449, 15541651 and 1 more]; STAT6 [PMID 7544011, 7574495, 7760829, 8085155, 8602264, 8609418 and 12 more].
JAK1 controls phosphorylation of IL4R [PMID 8804422, 9181473, 10856136, 12704343, 12791978, 15464449 and 3 more]; STAT6 [PMID 7544011, 7760829, 8085155, 8602264, 8609418, 9045682 and 12 more].
JAK3 controls phosphorylation of IL4R [PMID 12791978, 15464449, 15541651]; STAT6 [PMID 7544011, 7760829, 8085155, 8602264, 8609418, 9153303 and 8 more].
PTPN6 controls phosphorylation of STAT6 [PMID 7544011, 7760829, 8085155, 8602264, 8609418, 9852037 and 4 more].
Found in complexes with one another: IL2RG, IL4, IL4R, JAK1, JAK3 [PMID 8266078, 12039028, 12704343, 15464449, 15541651, 15561601 and 4 more].
Found in complexes with one another: IL2RG, IL4R, JAK1, JAK3, STAT6 [PMID 12039028, 12704343, 15464449].

Genes (7): IL2RG, IL4, IL4R, JAK1, JAK3, PTPN6, STAT6